NAPEPLD (Homo sapiens): relations recorded in Comparative Toxicogenomics Database

NAPEPLD is affected by (-)-epigallocatechin 3-gallate [PMID 22079256]; Delta(9)-tetrahydrocannabinol [PMID 16597638, 30659320]; Gold [PMID 25523186]; benzo[a]pyrene [PMID 27901495]; butanal [PMID 26079696]; carbamazepine [PMID 24752500]; chromium(6+) [PMID 30690063]; cyclosporin A [PMID 20106945, 25562108]; diclofenac [PMID 24752500]; hydrogen peroxide [PMID 18951874]; methylmercury chloride [PMID 28001369]; nickel atom [PMID 23195993]; paracetamol [PMID 21420995]; perfluorononanoic acid [PMID 32588087]; potassium chromate [PMID 22079256, 22714537]; quercetin [PMID 21632981]; temozolomide [PMID 31758290]; theophylline [PMID 18951874]; trichostatin A [PMID 15901671, 24935251]; tris(2-butoxyethyl) phosphate [PMID 29024780]; urethane [PMID 28818685]; valproic acid [PMID 15901671, 24935251, 25979313, 29154799]; zoledronic acid [PMID 24714768].